A human disease entry

Genes
- NRAS (NRAS proto-oncogene, GTPase)
- HRAS (HRas proto-oncogene, GTPase)

This disease is Congenital melanocytic nevus syndrome.
KEGG disease H02874
Also called: Giant congenital pigmented nevus
Category: Neoplasm

Congenital melanocytic nevus syndrome (CMNS) is a rare condition characterized by pigmented skin lesions that are usually present at birth and are associated with an increased risk of neurological abnormalities and malignant melanoma. Mostly CMNS is related to postzygotic mutations in the NRAS gene, resulting in abnormal signaling in the MAPK pathway. It has also been reported that mutations in HRAS cause nevus spilus, a congenital hyper-pigmented patch. It progressively evolves, developing lentigines, melanocytic nevi, Spitz nevi, and melanoma.

Subgroups
- Nevus spilus

Classification
- Human diseases in ICD-11 classification > 02 Neoplasms > Benign neoplasms, except of lymphoid, haematopoietic, central nervous system or related tissues > Benign non-mesenchymal neoplasms > Benign cutaneous neoplasms > 2F20  Benign cutaneous melanocytic neoplasms

Cross-references
- ICD-11: 2F20.2
- MeSH: C536819
- OMIM: 137550

References
- Abdulmajid L et al. An update on congenital melanocytic nevus syndrome: A case report and literature review. J Cutan Pathol 48:1497-1503 (2021) doi:10.1111/cup.14097
- Kinsler VA et al. Multiple congenital melanocytic nevi and neurocutaneous melanosis are caused by postzygotic mutations in codon 61 of NRAS. J Invest Dermatol 133:2229-36 (2013) PMID:23392294 [NRAS]
- Sarin KY et al. Activating HRAS mutation in nevus spilus. J Invest Dermatol 134:1766-1768 (2014) PMID:24390138 [HRAS]
